Reaction: H2O + 3-Chloro-DL-alanine <-> Unknown + Pyruvate + NH3 (SABIO-RK)

Streptococcus anginosus: cystathionine gamma-lyase (EC 4.4.1.1), lcd (Q8L0M8). Source: lcd from Streptococcus anginosus encodes a C-S lyase with alpha,beta-elimination activity that degrades L-cysteine (PMID 12480900).
  - 3-Chloro-DL-alanine + H2O => Pyruvate + NH3 + Unknown; cofactor Pyridoxal phosphate; rate law Michaelis-Menten; recombinant; pH 8, 37 °C; Km(3-Chloro-DL-alanine) 0.02841 M, Vmax 0.07638 mol s^-1 g^-1, concentration(Pyridoxal phosphate) 1e-05 M, concentration(unknown compound) 0.000223 mg/ml